Reaction: tetracosanoyl-CoA (MNXM1104012) + (4R)-hydroxysphinganine (MNXM1104918) = H(+) (MNXM1) + N-tetracosanoyl-(4R)-hydroxysphinganine (MNXM64019) + CoA (MNXM727276)
Mass and charge balanced.

The same reaction in each source database:
- MetaCyc: lignoceroyl-CoA + phytosphingosine => N-(lignoceroyl)-phytosphingosine + coenzyme A + H+
- Rhea: tetracosanoyl-CoA + (4R)-hydroxysphinganine = N-tetracosanoyl-(4R)-hydroxysphinganine + CoA + H(+)
- ModelSEED: Phytosphingosine + Lignoceroyl-CoA = CoA + H+ + Ceramide-2 Phytosphingosine:n-C24:0)

Names: alkaline ceramidase (ceramide-2), endoplasmic reticulum; CERASE224er; alkaline ceramidase (ceramide-2); very-long-chain ceramide synthase
EC numbers: 2.3.1.297 (very-long-chain ceramide synthase)
Source identifiers: MetaCyc RXN-20399, Rhea 33595, ModelSEED rxn09603
MetaNetX MNXR126660
